Drug: Theophylline sodium acetate (JAN)
KEGG drug D01712

Properties
Formula: C7H8N4O2. C2H3O2. Na
Exact mass: 262.0678
Mol weight: 262.20

Efficacy
Bronchodilator, Phosphodiesterase inhibitor

Pathways of the targets
Calcium signaling pathway (hsa04020)
cGMP-PKG signaling pathway (hsa04022)
cAMP signaling pathway (hsa04024)
Neuroactive ligand-receptor interaction (hsa04080)
Vascular smooth muscle contraction (hsa04270)

Metabolism
Enzyme: CYP1A2

Class
Respiratory system agent
DG01616  Xanthine derivative
DG01609  Xanthine-type bronchodilator
Metabolizing enzyme substrate
DG01892  CYP1A2 substrate

Classification
Anatomical Therapeutic Chemical (ATC) classification > R RESPIRATORY SYSTEM > R03 DRUGS FOR OBSTRUCTIVE AIRWAY DISEASES > R03D OTHER SYSTEMIC DRUGS FOR OBSTRUCTIVE AIRWAY DISEASES > R03DA Xanthines > R03DA04 Theophylline
Drug groups > Respiratory system agent > DG01616  Xanthine derivative > DG01609  Xanthine-type bronchodilator > DG01061  Theophylline
Drug groups > Metabolizing enzyme substrate > DG01892  CYP1A2 substrate > DG01061  Theophylline
Target-based classification of drugs > G Protein-coupled receptors > Rhodopsin family > Adenosine > ADORA1
Target-based classification of drugs > G Protein-coupled receptors > Rhodopsin family > Adenosine > ADORA2B
Target-based classification of drugs > Enzymes > Hydrolases (EC3) > Phosphodiesterases > PDE
Drug metabolizing enzymes and transporters [br08309.html] > Drug metabolizing enzymes

Comment
Xanthine derivative
ATC code: R03DA04
Chemical structure group: DG01061
Product (DG01061): D00371<JP/US>

Cross-references
CAS: 8002-89-9
PubChem: 7848775
ChEBI: 32214
LigandBox: D01712
J-GLOBAL: J262.907K
